Pathway figure: Effects of graded levels of calorie restriction: XI. Evaluation of the main hypotheses underpinning the life extension effects of CR using the hepatic transcriptome
Paper: The effects of graded levels of calorie restriction: XI. Evaluation of the main hypotheses underpinning the life extension effects of CR using the hepatic transcriptome. Davina Derous, et al. Aging (Albany NY). 2017 Jul;9(7):1770-1804. PMC5559174, Figure 3
Automatic matches of the figure's words to Homo sapiens gene names (unchecked): EGF, NGF, LTA, TGFA, LTBR, CD40, CD4, TANK, TRAF2, TRAF6, TIRAP, MYD88, LCK, FADD, TRADD, ZAP70, UBE2N, PLCG2, UBE2V1, TAB2, TAB3, CARD11, TAB1, RELB, GSK3B, HDAC1, TBP

Caption: The normalized counts for each gene were correlated with the increase in calorie restriction (CR) level by Pearson correlation method. The pathway is colored based on a cut-off of an absolute correlation coefficient higher than 0.3. Red indicates a positive correlation with increasing CR level while green indicates a negative correlation. Circulating levels of insulin and TNF-α were significantly reduced in these mice [] and this is indicated by a purple color.
